Organism: Ralstonia pickettii (strain 12J)

Sub-pathway: (S)-tetrahydrodipicolinate from L-aspartate
Step 4 of 4: 4-hydroxy-tetrahydrodipicolinate reductase, gene dapB (Rpic_2984), UniProt B2UCA2, EC 1.17.1.8
  (S)-2,3,4,5-tetrahydrodipicolinate + NAD(+) + H2O = (2S,4S)-4-hydroxy-2,3,4,5-tetrahydrodipicolinate + NADH + H(+) [RHEA:35323]
  (S)-2,3,4,5-tetrahydrodipicolinate + NADP(+) + H2O = (2S,4S)-4-hydroxy-2,3,4,5-tetrahydrodipicolinate + NADPH + H(+) [RHEA:35331]
  Location: Cytoplasm
  Function: Catalyzes the conversion of 4-hydroxy-tetrahydrodipicolinate (HTPA) to tetrahydrodipicolinate.
  Evidence for the pathway: by sequence model

Sub-pathway: LL-2,6-diaminopimelate from (S)-tetrahydrodipicolinate (succinylase route)
Step 1 of 3: 2,3,4,5-tetrahydropyridine-2,6-dicarboxylate N-succinyltransferase, gene dapD (Rpic_1266), UniProt B2UAZ4, EC 2.3.1.117
  (S)-2,3,4,5-tetrahydrodipicolinate + succinyl-CoA + H2O = (S)-2-succinylamino-6-oxoheptanedioate + CoA [RHEA:17325]
  Location: Cytoplasm
  Evidence for the pathway: by sequence model
Step 3 of 3: Succinyl-diaminopimelate desuccinylase, gene dapE (Rpic_1263), UniProt B2UAZ1, EC 3.5.1.18
  N-succinyl-(2S,6S)-2,6-diaminopimelate + H2O = (2S,6S)-2,6-diaminopimelate + succinate [RHEA:22608]
  Cofactors: Zn(2+), Co(2+)
  Evidence for the pathway: by sequence model

Sub-pathway: DL-2,6-diaminopimelate from LL-2,6-diaminopimelate
Step 1 of 1: Diaminopimelate epimerase, gene dapF (Rpic_0039), UniProt B2UD25, EC 5.1.1.7
  (2S,6S)-2,6-diaminopimelate = meso-2,6-diaminopimelate [RHEA:15393]
  Location: Cytoplasm
  Function: Catalyzes the stereoinversion of LL-2,6-diaminopimelate (L,L-DAP) to meso-diaminopimelate (meso-DAP), a precursor of L-lysine and an essential component of the bacterial peptidoglycan.
  Evidence for the pathway: by sequence model

Pathway: L-lysine biosynthesis via DAP pathway (amino-acid biosynthesis) in Ralstonia pickettii (strain 12J).
